The Major Facilitator Superfamily (MFS) (TC 2.A.1) (part 8 of 15)

Transporter Classification Database family. Class 2: Electrochemical Potential-driven Transporters; subclass 2.A: Porters (uniporters, symporters, antiporters). Superfamily: Major Facilitator (MFS) Superfamily. 1028 transport systems.

2.A.1.9.12  Phosphate transporter and receptor (transceptor) of 543 aas and 12 TMSs. Important for signalling and uptake of phosphate. The majority of terrestrial vascular plants can form mutualistic associations with obligate biotrophic arbuscular mycorrhizal (AM) fungi from the phylum Glomeromycota. This mutualistic symbiosis provides carbohydrates to the fungus, and reciprocally improves plant phosphate uptake. AM fungal transporters can acquire phosphate from the soil through the hyphal networks. Xie et al. 2016 reported a high-affinity phosphate transporter GigmPT that is required for AM symbiosis. GigmPT functions as a phosphate transceptor for the activation of the phosphate signaling pathway as well as the protein kinase A signaling cascade.
Example: PT of Gigaspora margarita
Substrates: phosphate(3-)
Protein: AHL29283.1 - phosphate transporter - Gigaspora margarita - 11 TMS

2.A.1.9.13  High-affinity phosphate transporter of 511 aas and 12 TMSs, PHT1. It is root inducible by phosphate starvation but is not expressed in leaves (Ahmadi et al. 2018).
Example: PHT1 of Elaeis guineensis var. tenera (Oil palm)
Substrates: phosphate(3-)
Protein: APA39363.1 - high-affinity phosphate transporter, partial - Elaeis guineensis - 11 TMS

2.A.1.9.14  Pho84 inorganic phosphate transporter of 572 aas and 12 TMSs in a 6 + 6 TMS arrangement. Phosphate starvation upregulates the expression of the pho84 gene as well as varioius phosphatase genes (Innokentev et al. 2024).
Example: Pho84 of Schizosaccharomyces pombe (fission yeast)
Substrates: inorganic phosphate
Protein: NP_596846.2 - inorganic phosphate transporter - Schizosaccharomyces pombe - 11 TMS

2.A.1.9.15  
Substrates: phosphate(3-)
Protein: K4C4P4

Subfamily 2.A.1.10: The Nucleoside: H+ Symporter (NHS) Family

2.A.1.10.1  Nucleoside porter, NupG. Guanosine, inosine, cytidine and thymidine but not uridine, adenosine and xanthosine are transported (Patching et al. 2005). ADP-glucose is also a substrate of this system (Almagro et al. 2018).
Example: NupG of E. coli (P0AFF4) [Bacteria]
Substrates: cytidine, adenosine, guanosine, thymidine, inosine
Protein: nupG (P0AFF4) - Nucleoside permease NupG - Escherichia coli (strain K12) - 12 TMS - Cell inner membrane / Multi-pass membrane protein
PMIDs: 3311747, 9278503, 16738553, 15919996

2.A.1.10.2  Xanthosine porter, XapB. Xanthosine, inosine, adenosine, cytidine and thymidine but not guanosine and uridine are transported (Seeger et al. 1995). The Km for Xanthosine is 136 μM (Nørholm and Dandanell 2001). The transporter is encoded within an operon with xanthosine phosphorylase which is inactive in S. enterica but can be mutated to the active form (Hansen et al. 2006).
Example: XapB of E. coli
Substrates: cytidine, adenosine, thymidine, inosine, xanthosine
Protein: xapB (P45562) - Xanthosine permease - Escherichia coli (strain K12) - 12 TMS - Cell inner membrane / Multi-pass membrane protein

2.A.1.10.3  Putative low affinity ribonucleoside transporter, YegT, of 425 aas and 12 TMSs.
Example: YegT of Escherichia coli [Bacteria]
Substrates: D-glucosyl group
Protein: yegT (P76417) - Putative nucleoside transporter YegT - Escherichia coli (strain K12) - 12 TMS - Cell inner membrane / Multi-pass membrane protein
PMIDs: 9097040, 9278503, 16738553, 15919996

2.A.1.10.4  Putative nucleoside transporter YegT
Example: Bacteria yegT of Escherichia coli 2.A.1.11: The Oxalate:Formate Antiporter (OFA) Family
Substrates: ribonucleoside

Subfamily 2.A.1.11: The Oxalate:Formate Antiporter (OFA) Family

2.A.1.11.1  The oxalate:formate antiporter. Residues and TMSs involved in the translocation pathway and substrate binding have been identified (Fu and Maloney 1998; Fu et al. 2001; Ye and Maloney 2002; Wang et al. 2006). Beuming and Weinstein 2005 developed a method to predict the structures of membrane proteins consisting of (1) identifying TMSs from sequence; (2) assigning buried and lipid-exposed faces of the TMSs; and (3) assembling the TMSs into a bundle, based on geometric restraints obtained from EM data. The OxlT structure was modeled (Beuming and Weinstein 2005).
Example: OxlT of Oxalobacter formigenes [Bacteria]
Protein: oxlT (Q51330) - Oxalate:formate antiporter - Oxalobacter formigenes - 11 TMS - Cell inner membrane / Multi-pass membrane protein
Structures: 1ZC7
PMIDs: 8636101, 9651403, 11919184, 11113128, 11274108, 11500368
Pfam: PF07690

2.A.1.11.2  Putative MFS transporter of 399 aas; 12 TMSs.
Example: MFS porter of Pseudomonas aeruginosa (Q9I458) [Bacteria]
Protein: PA1286 (Q9I458) - Probable major facilitator superfamily (MFS) transporter - Pseudomonas aeruginosa - 12 TMS
PMIDs: 10984043
Pfam: PF07690

2.A.1.11.3  Inner membrane protein BtsT or YhjX (probably a pyruvate:proton symporter that can also function as an exporter) (Vilhena et al. 2017). Regulated by Crp as well as the LytS-like histidine sensor kinase, BtsS or YehU, and the corresponding LytTR-like response regulator, BtsR or YehT (Kristoficova et al. 2017). Possibly induced by peptides as cells enter the stationary growth phase because they release extracellular pyruvate, the true inducer (Kristoficova et al. 2017). Forms a complex with the BtsT (CsiA; YjiY) transporter (TC# 2.A.114.1.9) and two sensor kinase/response regulator pairs, BtsS/BtsR (YehU/YehT) and YdpA/YdpB, both of which respond to extracellular pyruvate, but with differing affinities (Behr et al. 2014). The carbon storage regulator A (CsrA) is involved in posttranscriptional regulation of both BtsT (YjiY) and YjiX, a 67 aa soluble protein of unknown function (Behr et al. 2014). The two proteins, YhjX (TC# 2.A.1.11.3) and YjiY (TC# 2.A.114.1.9) may function together as an oligomer, and confusingly, have both been given the designation: BtsT (see UniProt entries).
Example: BtsT or YhjX of Escherichia coli [Bacteria]
Substrates: pyruvate
Protein: yhjX (P37662) - Uncharacterized MFS-type transporter YhjX - Escherichia coli (strain K12) - 12 TMS - Cell inner membrane / Multi-pass membrane protein
PMIDs: 8041620, 9278503, 16738553, 15919996
Pfam: PF07690

2.A.1.11.4  Uncharacterized membrane protein YJL163C
Example: YJL163C of Saccharomyces cerevisiae [Fungi]
Protein: YJL163C (P46996) - Uncharacterized membrane protein YJL163C - Saccharomyces cerevisiae (strain ATCC 204508 / S288c) (Baker's yeast) - 12 TMS - Membrane / Multi-pass membrane protein
PMIDs: 8641269, 16847258, 17563356
Pfam: PF07690

2.A.1.11.5  MFS-type transporter YcxA (ORF5) of 408 aas and 12 TMSs. Capable of exporting the peptide antibiotic, surfactin, synthsized by a non-ribosome mechanism in B. subtilis (Li et al. 2015).
Example: YcxA of Bacillus subtilis [Firmicutes]
Substrates: surfactin
Protein: ycxA (Q08791) - Uncharacterized MFS-type transporter YcxA - Bacillus subtilis (strain 168) - 12 TMS - Cell membrane / Multi-pass membrane protein
PMIDs: 8355609, 8969502, 9384377, 19383706
Pfam: PF07690

2.A.1.11.6  Uncharacterized MFS-type transporter YbfB
Example: YbfB of Bacillus subtilis [Bacilli]
Protein: ybfB (O31444) - Uncharacterized MFS-type transporter YbfB - Bacillus subtilis (strain 168) - 12 TMS - Cell membrane / Multi-pass membrane protein
PMIDs: 9384377
Pfam: PF07690

2.A.1.11.7  Uncharacterized protein of 512 aas and 12 TMSs.
Example: UP of Chondrus crispus [Rhodophyta]
Protein: CHC_T00004855001 (R7QEU2) - Stackhouse genomic scaffold, scaffold_253 - Chondrus crispus (Carragheen moss) - 12 TMS

2.A.1.11.8  Uncharacterized protein of 404 aas
Example: UP of Pseudomonas aeruginosa [Proteobacteria]
Protein: PA2589 (Q9I0P8) - Uncharacterized protein - Pseudomonas aeruginosa (strain ATCC 15692 / PAO1 / 1C / PRS 101 / LMG 12228) - 12 TMS

2.A.1.11.9  Uncharacterized MFS porter of 508 aas and 12 TMSs.
Example: UP of Entamoeba histolytica
Protein: B1N318 - Transporter, major facilitator family - Entamoeba histolytica - 12 TMS

2.A.1.11.10  MFS carrier of 577 aas and 12 TMSs
Example: MFS protein of Entamoeba histolytica
Protein: C4M404 - Uncharacterized protein - Entamoeba histolytica - 12 TMS

2.A.1.11.11  PfMFSDT (PF3D7_0210300) is a drug exporter (Maurya et al. 2024). It confers resistance to antifungal agents, ketoconazole and itraconazole. The nanomolar inhibitory effects of the drugs on the intra-erythrocytic growth of Plasmodium falciparum highlight their antimalarial properties. An assay to identify inhibitors of multiple validated and potential antimalarial drug targets has been developed (Lindblom et al. 2024).
Example: PfMFSDT of Plasmodium falciparum
Substrates: itraconazole, ketoconazole, botanical anti-fungal agent
Protein: XP_001349611.1 - monocarboxylate transporter, putative - Plasmodium falciparum 3D7 - 12 TMS

Subfamily 2.A.1.12: The Sialate:H+ Symporter (SHS) Family

2.A.1.12.1  The sialic acid porter, NanT, of 496 aas and 14 TMSs. N-acetylneuraminic acid (Neu5Ac) serves as a sole source of carbon and nitrogen for E. coli. It is a mucus-derived carbon source in the mammalian gut. NanT can also take up and allow efficient growth on the related sialic acids, N-glycolylneuraminic acid (Neu5Gc) and 3-keto-3-deoxy-d-glycero-d-galactonononic acid (KDN) (Hopkins et al. 2013). In animals, N-glycolylneuraminic acid is transported by exo- and endo-cytosis (He et al. 2023).
Example: NanT of E. coli [Bacteria]
Substrates: N-glycoloyl-beta-neuraminic acid, N-acetyl-beta-neuraminic acid
Protein: nanT (P41036) - Sialic acid transporter NanT - Escherichia coli (strain K12) - 14 TMS - Cell inner membrane / Multi-pass membrane protein
PMIDs: 7592358, 9278503, 16738553, 15919996
Pfam: PF07690, PF00083

2.A.1.12.2  The lactate/pyruvate:H+ symporter of 616 aas and 12 TMSs. Residues in the substrate translocation pathway have been reported (Soares-Silva et al., 2011). This systems and its orthologs in fungi have been reviewed (Guo et al. 2018).
Example: Jen1 (YKL217w) of Saccharomyces cerevisiae [Yeast]
Substrates: hydron, pyruvate, lactate
Protein: JEN1 (P36035) - Carboxylic acid transporter protein homolog - Saccharomyces cerevisiae (strain ATCC 204508 / S288c) (Baker's yeast) - 11 TMS - Membrane / Multi-pass membrane protein
PMIDs: 7941750, 8196765, 12872131, 16847258, 17761666
Pfam: PF00083

2.A.1.12.3  Jen2 of 513 aas and 12 TMSs. It is a dicarboxylic acid (succinate, malate, fumarate) uptake porter, and is subject to catabolite repression by glucose. It is induced during infection, being upregulated following the phagocytosis of C. albicans cells by neutrophils and macrophages. It may be important during early stages of virulence (Vieira et al. 2010). In the acid-tolerant yeast, Pichia kudriavzevii, it transports the above mentioned dicarboxylates as well as α-ketoglutarate (sometimes) and citrate, and possibly lactate (Xi et al. 2021).
Example: Jen2 of Candida albicans
Substrates: citrate salt, 2-oxoglutarate(2-), malate(2-), succinate(2-), fumarate(2-), lactate
Protein: AOW29153.1 - Jen2p - Candida albicans SC5314 - 9 TMS

2.A.1.12.4  Jen1 of 541 aas and 12 TMSs. Zt is a monocarboxylate (lactate) uptake porter that is upregulated following the phagocytosis of Candida albicans cells by neutrophils and macrophages. It may be important for virulence (Soares-Silva et al. 2013; Vieira et al. 2010). It may be the only lactate uptake porter and is subject to glucose catabolite repression. However, growth on lactate affects biofilm formation, morphology and susceptibility to fluconazole, and both Jen1 and Jen2 may play a role in these processes. Thus, the adaptation of Candida cells to the carbon source present in the host niches affects their pathogenicity (Alves et al. 2017; Alves et al. 2020).
Example: Jen1 of C. albicans
Substrates: monocarboxylic acid anion, lactate
Protein: AOW28664.1 - Jen1p - Candida albicans SC5314 - 11 TMS

Subfamily 2.A.1.13: The Monocarboxylate Transporter (MCT) Family (Halestrap, 2011)

2.A.1.13.1  The low affinity proton-linked monocarboxylate (lactate, pyruvate, mevalonate, branched chain oxo acids, β-hydroxybutyrate, γ-hydroxybutyrate, butyrate, acetoacetate, acetate and formate, succinate) uptake/efflux porter (Moschen et al. 2012; Reddy et al. 2020). pH-gated succinate secretion regulates muscle remodeling in response to exercise (Reddy et al. 2020). The structural basis of MCT1 inhibition by anti-cancer drugs has been considered (Wang et al. 2020). MCT1 also transports anti-tumor alkylating agents, 3-bromopyruvate and dichloroacetate (Cooper et al. 1989; Su et al. 2016; Bailey et al. 2019) as well as artemisinin (Girardi et al. 2020). Activity is stimulated by direct interaction with carbonic anhydrase isoform II (Becker et al., 2005). This transporter interacts physically with the chaperone protein Basigin (CD147; TC #8.A.23.1.1) which is required both for targetting to the plasma membrane and for activity. Mct-2 uses a different chaperone protein, GP70. Mct-1 also transports the methionine hydroxy analogue 2-hydroxy (4-methylthio) butanate (Martin-Venegas et al., 2007; Becker and Deitmer, 2008). MCT1, 3 and 4 require the ancillary protein, basigin (P35613; 8.A.23.1.1) for plasma membrane localization (Ovens et al., 2010). It partially localizes to the peroxysomal membrane (Visser et al. 2007). MCT1 is regulated by CD147 proteins, and this association is important for lactate export and cell proliferation in certain cancer cells (Walters et al. 2013). It is upregulated in some cancers and maintains the metabolic phenotype of these cancer cells by mediating lactate efflux together with a proton, promoting pH homeostasis (Baltazar et al. 2014). MCT-1 functions as a positive regulator of osteoblast differentiation via suppression of p53 (Sasa et al. 2018). It plays a role in aggressive breast cancer subtypes (Li et al. 2018) as well as other cancers (Park et al. 2018). The SLC16A1 gene is a potential marker to predict race performance in Arabian horses (Ropka-Molik et al. 2019). MCT1 is a negative regulator and MCT2 and a positive regulator of osteoclast differentiation, while MCT2 is required for bone resorption by osteoclasts (Imai et al. 2019). MCTs 1 and 4 are present in increased amounts in solid tumors, and inhibitors as potential therapeutics have been reviewed (Puri and Juvale 2020). Interleukin-1beta induces monocarboxylate transporter-1 in an oxygen tension-dependent manner (Tanaka et al. 2022). Substrate protonation is a pivotal step in the mechanisms of several MCT-unrelated weak acid translocating proteins, but utilization of the proton binding and transfer capabilities of the transporter-bound substrate is probably a universal theme for weak acid anion/H+ cotransport (Geistlinger et al. 2023). This transporter is over expressed in breast cancer (Arponen et al. 2023). Fasting upregulates MCT1 at the rat blood-brain barrier through PPAR δ activation (Chasseigneaux et al. 2024). The anticancer effect of androgen deprivation therapy can be enhanced by an MCT1 inhibitor in prostate cancer cells (Kim et al. 2024). Sulforaphane (SFN) inhibits non-small cell lung cancer (NSCLC) growth and metastasis by reducing lactate production by regulating the expressions of monocarboxylate transporter 1 (MCT1) and MCT4 that transport lactate across cell membrane (Shi et al. 2024). The N-terminal signature motif on MCT1 is critical for CD147-mediated trafficking (see TC#s 3.A.3.2.1 and 8.A.23.1.1as well as 2.A.1.13.1) (Seka et al. 2024). A cluster of non-steroidal anti-inflammatory drugs (NSAIDs) are inhibitors of lactate transport via MCT1 (Wegner et al. 2024). The structures and functions of MCTs, their participation in cancer, and developed inhibitors have been reviewed (Koltai and Fliegel 2024). ME3BP-7 is a targeted cytotoxic agent that rapidly kills pancreatic cancer cells expressing high levels of monocarboxylate transporter, MCT1 (Rincon-Torroella et al. 2025).
Example: MCT1 (SLC16A1) of Homo sapiens [Animals]
Substrates: succinate(2-), monocarboxylic acid anion, acetate, dichloroacetate, acetoacetate, pyruvate, formate, lactate, butyrate, succinic acid, (S)-2-hydroxybutyric acid, 3-hydroxybutyric acid, mevalonic acid, 3-bromopyruvic acid, (+)-artemisinin
Protein: SLC16A1 (P53985) - Monocarboxylate transporter 1 - Homo sapiens (Human) - 12 TMS - Cell membrane / Multi-pass membrane protein
OMIM: 156575, 245340, 600682, 610021
PMIDs: 7835905, 17974005, 15489334, 17081983, 19007248, 18691976, 18669648, 19413330, 19369195, 10590411, 17701893, 11944921, 16710414, 21269460
Pfam: PF07690

2.A.1.13.2  The low affinity aromatic amino acid (Tyr, Trp, Phe) transporter, TAT1 (T-type amino acid transporter), MCT10, Slc16a10. Also transports N-methyl amino acids and thyroid hormones. Essential for aromatic amino acid homeostasis in various tissues of mice (Mariotta et al. 2012). MCT10 is 58% identical to MCT8. Both transporters mediate T3 transport, but while MCT8 also transports rT3 and T4, these compounds are not efficiently transported by MCT10. A few amino acyl residue substitutions in the human orthologue broadens the substrate specificity of this porter (Johannes et al. 2016). The Six1 trahscription factor promotes a skeletal muscle thyroid hormone response through regulation of the MCT10 transporter (Girgis et al. 2021).
Example: Tat1 of Rattus norvegicus [Animals]
Protein: Slc16a10 (Q91Y77) - Monocarboxylate transporter 10 - Rattus norvegicus (Rat) - 12 TMS - Cell membrane / Multi-pass membrane protein
PMIDs: 11278508
Pfam: PF07690

2.A.1.13.3  The thyroid hormone transporter, MCT8 (transports L- and D-isomers of thyroxine (T4), 3,3',5-triiodothyronine (T3), 3,3'5'-triiodothyronine (rT3) and 3,3'-diiodothyronine [Km values = 2-5 μM; Leu, Phe, Trp and Tyr were not transported]) (Friesema et al., 2003). Loss of function mutations in MCT8 leads to Allan-Herndon-Dudley syndrome, severe X-linked psychomotor retardation and elevated serum T3 levels (Jansen et al., 2008). Essential molecular determinants for thyroid hormone transport and their structural implications are presented by Kinne et al. (2010). Induced by retinoic acid (Kogai et al., 2010). Mediates energy-independent bidirectional transport. MCT8 is specific for L-iodothyronines and requires at least one iodine atom per aromatic ring. Thyronamines, decarboxylated metabolites of iodothyronines, triiodothyroacetic acid and tetraiodothyroacetic acid, TH derivatives lacking both chiral center and amino group, are not substrates (Kinne et al., 2010). A deficiency causes altered thyroid morphology and a persistent high triiodothyronine/thyroxine ratio after thyroidectomy (Wirth et al., 2011). Primary and secondary thyroid hormone transporters have been reviewed (Kinne et al., 2011). A differential effect of a shortage of thyroid hormone was observed compared with a knockout of thyroid hormone transporters Mct8 and Mct10 on murine macrophage polarization (Hoen et al. 2024).
Example: MCT8 of Mus musculus (O70324) [Animals]
Substrates: 3,3',5'-triiodothyronine, 3,3',5-triiodo-L-thyronine, 3,3'-diiodothyronine, thyroxine
Protein: Slc16a2 (O70324) - Monocarboxylate transporter 8 - Mus musculus (Mouse) - 12 TMS - Cell membrane / Multi-pass membrane protein
PMIDs: 9545634, 12045143, 15489334
Pfam: PF07690

2.A.1.13.4  The high affinity (17 μM) facilitated diffusion, riboflavin-regulated riboflavin uptake system, Mch5 (Reihl and Stolz, 2005)
Example: Mch5 of Saccharomyces cerevisiae (NP_014951) [Yeast]
Substrates: riboflavin, riboflavin
Protein: MCH5 (Q08777) - Riboflavin transporter MCH5 - Saccharomyces cerevisiae (strain ATCC 204508 / S288c) (Baker's yeast) - 12 TMS - Cell membrane / Multi-pass membrane protein
PMIDs: 9153758, 9169874, 11536335, 16204239, 16847258
Pfam: PF07690

2.A.1.13.5  Low affinity monocarboxylate transporter-2 (MCT2). Transports γ-hydroxybutyrate (Wang and Morris, 2007). MCT2 requires the ancillary protein, embigin (Q6PCB8; 8.A.23.1.2) for plasma membrane localization (Ovens et al., 2010). It is present in neurons but not astrocytes where the low affinity MCT1 and MCT4 predominate (Hertz and Dienel 2013). Partially localizes to the peroxysomal membrane (Visser et al. 2007). MCT1 is a negative regulator and MCT2 a positive regulator of osteoclast differentiation, while MCT2 is required for bone resorption by osteoclasts (Imai et al. 2019). Atorvastatin exerts more selective inhibitory effects on hMCT2 than on hMCT1 and hMCT4 (Yamaguchi et al. 2023). MCT2 is a neuronal, but not glial, ketone transporter, and it is a potential counteracting factor by facilitating neurons' energy uptake independently of insulin (Antal et al. 2025).
Example: MCT2 (SLC16A7) of Homo sapiens [Animals]
Substrates: monocarboxylic acid anion, 4-hydroxybutyrate
Protein: SLC16A7 (O60669) - Monocarboxylate transporter 2 - Homo sapiens (Human) - 12 TMS - Cell membrane / Multi-pass membrane protein
Structures: 7BP3
OMIM: 603654
PMIDs: 9786900, 16541075
Pfam: PF07690

2.A.1.13.6  Plasma membrane proton-linked monocarboxylate transporter, MCT4 or MCT-4 (SLC16A3). It catalyzes the rapid low affinity plasma membrane transport of many monocarboxylates such as lactate, pyruvate, branched-chain oxo acids derived from leucine, valine and isoleucine, and the ketone bodies acetoacetate, beta-hydroxybutyrate and acetate. It is the main transporter that catalyzes lactate efflux from glycolyzing cells (Halestrap 2013; Papakonstantinou et al. 2021). Residues binding high affinity inhibitors have been identified (Nancolas et al. 2015). It forms a complex with binding partner, CD147/BSG, which regulates the transport activity (Fisel et al. 2015). It plays a role in aggressive breast cancer subtypes (Li et al. 2018) as well as other cancers (Park et al. 2018). MCT4 may be a therapeutic target for colorectal cancer (Kim et al. 2018). MCTs 1 and 4 are present in increased amounts in solid tumors, and inhibitors are potential therapeutics (Puri and Juvale 2020). Anagliptin promotes apoptosis in mouse colon carcinoma cells via MCT-4/lactate-mediated intracellular acidosis (Li et al. 2022). Dietary folate deficiency promotes lactate metabolic disorders that sensitize lung cancer metastasis through mTOR-signaling-mediated targets (Chen et al. 2023). Shikonin reduced MCT4 expression and activation, resulting in inhibition of aerobic glycolysis in cancer-associated fibroblasts (CAFs) and overcoming CAF-induced gemcitabine resistance in pancreatic cancer (PC). Shikonin is a promising chemosensitizing phytochemical agent when used in combination with gemcitabine for PC treatment. The results suggest that disrupting the metabolic coupling between cancer cells and stromal cells might provide an attractive strategy for improving gemcitabine efficacy (Hu et al. 2024). Sulforaphane (SFN) inhibits non-small cell lung cancer (NSCLC) growth and metastasis by reducing lactate production by regulating the expressions of monocarboxylate transporter 1 (MCT1) and MCT4 that transport lactate across cell membrane (Shi et al. 2024).
Example: MCT4 (SLC16A3) of Homo sapiens [Animals]
Substrates: monocarboxylic acid anion, acetate, acetoacetate, pyruvate, lactate, lactate, 3-hydroxybutyric acid
Protein: SLC16A3 (O15427) - Monocarboxylate transporter 4 - Homo sapiens (Human) - 12 TMS - Cell membrane / Multi-pass membrane protein
OMIM: 603877
PMIDs: 9425115, 14702039, 15489334, 17081983, 18691976, 18669648
Pfam: PF07690

2.A.1.13.7  Monocarboxylate transporter-5 (MCT5 or SLC16A4; sometimes referred to as MCT4). Lactate transport via the MCT5 is non enzymatically stimulated by carbonic anhydrase II (Becker et al., 2010). MCTs require an ancillary 1TMS glycoprotein, either Embigin (Q6PCB8; TC# 8.A.23.1.2) or basigin (P35613; TC# 8.A.23.1.1) for plasma membrane localization (Ovens et al., 2010). Upregulated in some cancers and maintains the metabolic phenotype of these cancer cells by mediating lactate efflux together with a proton, promoting pH homeostasis (Baltazar et al. 2014). Also transports the chemotheraputic agent, 3-bromopyruvate (Baltazar et al. 2014). Embigin (EMB) is a prognostic biomarker for glioblastoma multiforme (GBM) and EMB drives GBM progression. Ganxintriol A is a promising therapeutic candidate for GBM treatment (Cheng et al. 2025).
Example: SLC16A4 of Homo sapiens [Animals]
Substrates: monocarboxylic acid anion
Protein: SLC16A4 (O15374) - Probable monocarboxylate transporter 5 - Homo sapiens (Human) - 12 TMS - Cell membrane / Multi-pass membrane protein
OMIM: 603878
PMIDs: 9425115, 14702039, 16710414
Pfam: PF07690

2.A.1.13.8  Monocarboxylate transporter, MCT10. Transports thyroid horomones as well as aromatic amino acids (Visser et al., 2010). Primary and secondary thyroid hormone transporters have been reviewed (Kinne et al., 2011). Deafness and loss of cochlear hair cells occurs in the absence of thyroid hormone transporters, Slc16a2 (Mct8) and Slc16a10 (Mct10) (Sharlin et al. 2018). Tissue-specific functions of thyroid hormone transporters in mice, including MCT8, MCT10 and Oatp1c1 have been reviewed (Salveridou et al. 2020).
Example: SLC16A10 of Homo sapiens [Animals]
Substrates: thyroid hormone
Protein: SLC16A10 (Q8TF71) - Monocarboxylate transporter 10 - Homo sapiens (Human) - 12 TMS - Cell membrane / Multi-pass membrane protein
PMIDs: 11827462, 14702039, 14574404, 15489334, 19413330
Pfam: PF07690

2.A.1.13.9  Short chain monocarboxylate (lactate) transporter 3, MCT3. MCT1, 3 and 4 require the ancillary protein, basigin (P35613; 8.A.23.1.1) for plasma membrane localization (Ovens et al., 2010).
Example: SLC16A8 of Homo sapiens [Animals]
Substrates: lactate
Protein: SLC16A8 (O95907) - Monocarboxylate transporter 3 - Homo sapiens (Human) - 12 TMS - Cell membrane / Multi-pass membrane protein
PMIDs: 10493836, 10591208
Pfam: PF07690

2.A.1.13.10  MCT8 (SLC16a2) homodimeric monocarboxylate thyroid hormone transporter 8 of 613 or 539 aas and 12 TMSs (Visser et al. 2009; Arjona et al., 2011). It is the X-linked mental retardation Allan-Herndon-Dudley syndrome (AHDS) (a severe psychomotor retardation syndrome) protein (Schweizer and Köhrle 2012; Boccone et al. 2010; Johannes et al. 2016). Lack of MCT8 function produces serious neurological disturbances, most likely due to impaired transport of thyroid hormones across brain barriers during development, resulting in severe brain hypothyroidism (Grijota-Martínez et al. 2020). Arg residues important for function have been identified (Groeneweg et al. 2013). Thyroid hormone (TH) transporters in the brain and across the blood brain barrier have been reviewed (Wirth et al. 2014; Bernal et al. 2015). The product facilitates both TH uptake and efflux across the cell membrane. The disease goes together with low serum T4 and high T3 levels. The mechanisms underlying MCT8-deficient brain development in various animal models including humans has been reviewed (Vancamp and Darras 2017). Together with OATP1C1 (TC# 2.A.60.1.15), MCT8 controls skeletal muscle regeneration (Mayerl et al. 2018). Deafness and loss of cochlear hair cells occurs in the absence of thyroid hormone transporters, Slc16a2 (Mct8) and Slc16a10 (Mct10) (Sharlin et al. 2018). Stable levels of MCT8 protein in endothelial cells of the blood-brain barrier, choroid plexus epithelial cells and tanycytes during postnatal development has been demonstrated (Wilpert et al. 2020). Oligomerization involves noncovalent interactions between the N-terminal halves of MCT8 proteins (Groeneweg et al. 2020). Genetic variants in MCT8, cause intellectual and motor disability and abnormal serum thyroid function tests, known as MCT8 deficiency (van Geest et al. 2020). Shaji 2021 identified natural inhibitors against MCT8. Emodin exhibited the best binding energy of -8.6 kcal/mol followed by helenaquinol, cercosporamide and resveratrol. Emodin and helenaquinol exhibit high binding energy. Cercosporamide and resveratrol exhibited higher binding energy than triac and desipramine and showed the binding energy similar to silychristin. Thus, these compounds could be promising candidates for further evaluation for AHDS prevention. MCT8 deficiency induces severe X-linked psychomotor retardation (Iwayama et al. 2021). It is common and severe in homozygous males (one X chromosome) but mild in heterozygous females (XX) (Dumitrescu et al. 2004). Thyroid normone transporters MCT8 and OATP1C1 are expressed in pyramidal neurons and interneurons in the adult motor cortex of human and macaque brains (Wang et al. 2023). Thyroid hormone transporters MCT8 and OATP1C1 are expressed in projection neurons and interneurons of basal ganglia and motor thalamus in adult human brains (Wang et al. 2023). MCT8 plays a vital role in maintaining brain thyroid hormone homeostasis. This transporter is expressed at the brain barriers, as the blood-brain barrier (BBB), and in neural cells, being the sole known thyroid hormone-specific transporter to date. Inactivating mutations in the MCT8 gene cause the Allan-Herndon-Dudley Syndrome (AHDS) or MCT8 deficiency, a rare X-linked disease characterized by delayed neurodevelopment and severe psychomotor disorders as well as BBB leakage (Guillén-Yunta et al. 2023). A novel SLC16A2 gene mutation produced a rare case of delayed myelination with dysthyroidism, v Allan-Herndon-Dudley syndrome (Mahesan et al. 2023). MCT8 inhibitors include methylmercury, bisphenol-AF and bisphenol-Z as well as previously known MCT8 inhibitors (Wagenaars et al. 2024). Monocarboxylate transporter 8 (MCT8) mediates the cellular delivery of thyroid hormones, L-thyroxine (T4) and 3,5,3'-triiodo-L-thyronine (T3). In humans, the MCT8 protein is encoded by the SLC16A2 gene, and mutations in the transporter cause a genetic neurological disorder known as Allan-Herndon-Dudley Syndrome (AHDS). MCT8 deficiency leads to impaired transport of thyroid hormones in the brain (Giri et al. 2024). MCT8 deficiency is a rare and devastating disorder characterized by central hypothyroidism and peripheral thyrotoxicosis (Çelik et al. 2024).
Example: SLC16A2 of Homo sapiens [Animals]
Substrates: thyronine, thyroid hormone
Protein: SLC16A2 (P36021) - Monocarboxylate transporter 8 - Homo sapiens (Human) - 12 TMS - Cell membrane / Multi-pass membrane protein
PMIDs: 7981683, 15772651, 17081983, 19413330, 19797118, 14661163, 18398436, 15488219, 15889350, 18636565
Pfam: PF07690

2.A.1.13.11  Solute carrier family 16, member 5 (monocarboxylic acid transporter 6) of 505 aas and 12 TMSs. Found on the luminal side of small intestinal epithelial cells (Kohyama et al. 2013). MCT6 mediates uptake of nateglinide, an oral hypoglycemic agent. The K(t) for nateglinide is 46 μM. Thus, MCT6 may play a role in the intestinal absorption of nateglinide, although other transporters are also likely to be involved (Kohyama et al. 2013). 5-carboxyfluorescein is also a substrate of this system, and uptake is stimulated by Cl- (Higuchi 2024).
Example: SLC16A5 of Homo sapiens [Animals]
Substrates: monocarboxylic acid anion
Protein: SLC16A5 (O15375) - Monocarboxylate transporter 6 - Homo sapiens (Human) - 12 TMS - Cell membrane / Multi-pass membrane protein
PMIDs: 9425115, 15489334
Pfam: PF07690

2.A.1.13.12  Solute carrier family 16, member 14 (monocarboxylic acid transporter 14), ATBo or MCT14. Transports carnitine with low affinity (~ 1 mM) (Ingoglia et al. 2015). Its tissue localization in the mouse has been determined (Roshanbin et al. 2016).
Example: SLC16A14 of Homo sapiens [Animals]
Substrates: monocarboxylic acid anion, carnitinium
Protein: SLC16A14 (Q7RTX9) - Monocarboxylate transporter 14 - Homo sapiens (Human) - 12 TMS - Cell membrane / Multi-pass membrane protein
PMIDs: 14702039, 15815621, 15489334, 12739169
Pfam: PF07690

2.A.1.13.13  solute carrier family 16, member 11 (monocarboxylic acid transporter 11)
Example: SLC16A11 of Homo sapiens [Animals]
Substrates: monocarboxylic acid anion
Protein: SLC16A11 (Q8NCK7) - Monocarboxylate transporter 11 - Homo sapiens (Human) - 11 TMS - Cell membrane / Multi-pass membrane protein
PMIDs: 14702039, 15489334
Pfam: PF07690

2.A.1.13.14  Solute carrier family 16, member 12, SLC16A12, or monocarboxylic acid transporter 12; MCT12. Facilitative monocarboxylate transporter that mediates creatine transport across the plasma membrane (Abplanalp et al. 2013; Takahashi et al. 2020). It is the cataract and glucosuria associated monocarboxylate transporter.
Example: SLC16A12 of Homo sapiens [Animals]
Substrates: monocarboxylic acid anion
Protein: SLC16A12 (Q6ZSM3) - Monocarboxylate transporter 12 - Homo sapiens (Human) - 12 TMS - Cell membrane / Multi-pass membrane protein
PMIDs: 14702039, 15164054, 15489334, 18304496
Pfam: PF07690

2.A.1.13.15  Monocarboxylate transporter 7 (MCT 7; mTORC1) (Monocarboxylate transporter 6) (MCT 6) (Solute carrier family 16 member 6) of 523 aas and 12 TMSs in a 6 + 6 TMS arrangement. SLC16a6, mTORC1, and autophagy regulate ketone body excretion in intestinal cells (Uebanso et al. 2023). Taurine is a substrate of this system (Higuchi 2024).
Example: SLC16A6 of Homo sapiens [Animals]
Substrates: monocarboxylic acid anion
Protein: SLC16A6 (O15403) - Monocarboxylate transporter 7 - Homo sapiens (Human) - 12 TMS - Cell membrane / Multi-pass membrane protein
PMIDs: 9425115, 15489334, 17081983, 18691976, 18669648
Pfam: PF07690

2.A.1.13.16  Monocarboxylate transporter 9 (MCT 9) (Solute carrier family 16 member 9)
Example: SLC16A9 of Homo sapiens [Animals]
Substrates: monocarboxylic acid anion
Protein: SLC16A9 (Q7RTY1) - Monocarboxylate transporter 9 - Homo sapiens (Human) - 12 TMS - Cell membrane / Multi-pass membrane protein
PMIDs: 14702039, 15489334, 17974005, 12739169
Pfam: PF07690

2.A.1.13.17  Monocarboxylate transporter 13 (MCT 13) (Solute carrier family SLC16 member 13). Cephradine is a substrate of this system (Higuchi 2024), and uptake is stimulated by K+.
Example: SLC16A13 of Homo sapiens [Animals]
Substrates: monocarboxylic acid anion, cephradine
Protein: SLC16A13 (Q7RTY0) - Monocarboxylate transporter 13 - Homo sapiens (Human) - 12 TMS - Cell membrane / Multi-pass membrane protein
PMIDs: 15489334, 12739169
Pfam: PF07690

2.A.1.13.18  Probable transporter MCH2
Example: MCH2 of Saccharomyces cerevisiae S288c [Fungi]
Protein: MCH2 (P36032) - Probable transporter MCH2 - Saccharomyces cerevisiae (strain ATCC 204508 / S288c) (Baker's yeast) - 12 TMS - Membrane / Multi-pass membrane protein
PMIDs: 8091865, 8196765, 11536335, 16847258
Pfam: PF07690

2.A.1.13.19  Probable transporter MCH4
Example: MCH4 of Saccharomyces cerevisiae [Fungi]
Protein: MCH4 (Q08268) - Probable transporter MCH4 - Saccharomyces cerevisiae (strain ATCC 204508 / S288c) (Baker's yeast) - 12 TMS - Membrane / Multi-pass membrane protein
PMIDs: 8896268, 9169874, 11536335, 12872131, 16847258
Pfam: PF07690

2.A.1.13.20  Putative permease of 468 aas
Example: Putative permease of Galdieria sulphuraria [Rhdophyta]
Protein: Gasu_29280 (M2XHY2) - MFS transporter - Galdieria sulphuraria (Red alga) - 12 TMS

2.A.1.13.21  MFS porter of 392 aas
Example: MSF porter of Pseudomonas stutzeri [Proteobacteria]
Protein: Q9L8Q4 - Putative ABC transporter - Pseudomonas stutzeri - 12 TMS

2.A.1.13.22  SLC16 Family protein of 771 aas and 12 TMSs, GEM-1. GEM-1 acts in parallel to the GON-2 channel (TC# 1.A.4.5.10) to promote cation uptake within the developing gonad (Kemp et al. 2009).
Example: Gem1 of Caenorhabditis elegans [Animals]
Substrates: cation
Protein: gem-1 (Q18712) - C49F8.2 - Caenorhabditis elegans - 12 TMS

2.A.1.13.23  Chicken MCT8 of 509 aas and 12 TMSs. Transports pro-thyroid hormone, T4, with high affiinity, and T3 as well (Nele Bourgeois et al. 2016).
Example: MCT8 of Gallus gallus (Chicken)
Substrates: thyroid hormone
Protein: E1C3S1 - Uncharacterized protein - Gallus gallus (Chicken) - 12 TMS

2.A.1.13.24  MCT10 (SLC16A10) of 400 aas and 11 TMSs. Transports thyroid hormones, especially T3 (Nele Bourgeois et al. 2016).
Example: MTC10 of Gallus gallus (chicken)
Substrates: 3,3',5-triiodo-L-thyronine
Protein: E1BZU1 - Uncharacterized protein - Gallus gallus (Chicken) - 11 TMS

2.A.1.13.25  Thyroid hormones (TH) transporter, MCT8 of 526 aas and 12 TMSs (Zada et al. 2017). The mechanisms underlying MCT8-deficient brain development in various animal models including zebra fish and humans has been reviewed (Vancamp and Darras 2017).
Example: TH transporter of Danio rerio (Zebrafish) (Brachydanio rerio)
Substrates: thyroid hormone
Protein: slc16a2 (L7T0T8) - Monocarboxylate transporter 8 - Danio rerio (Zebrafish) (Brachydanio rerio) - 12 TMS

2.A.1.13.26  Thyroid hormones (TH) transporter, MCT10 of 505 aas and 12 TMSs.
Example: MCT10 of Danio rerio (Zebrafish) (Brachydanio rerio)
Substrates: thyroid hormone
Protein: slc16a10 (A1L1W9) - Monocarboxylate transporter 10 - Danio rerio (Zebrafish) (Brachydanio rerio) - 12 TMS - Cell membrane / Multi-pass membrane protein

2.A.1.13.27  MfsG of 447 aas and 12 TMSs. Exports fungicides such as glucosinolates and isothiocyanates. Exposure to glucosinolate-breakdown products induces expression of mfsG. MfsG functions in fungitoxic compound efflux (Vela-Corcía et al. 2019).
Example: MfsG of Botryotinia fuckeliana (Noble rot fungus) (Botrytis cinerea)
Substrates: glucosinolate, isothiocyanate
Protein: XP_024547627.1 - hypothetical protein BCIN_03g02910 - Botrytis cinerea B05.10 - 12 TMS

2.A.1.13.28  Uncharacterized protein of 652 aas and 12 TMSs
Example: UP of Trachymyrmex zeteki
Protein: XP_018302168.1 - PREDICTED: uncharacterized protein LOC108721880 - Trachymyrmex zeteki - 12 TMS